# NCOA6 (nuclear receptor coactivator 6)

Organism: Homo sapiens
Source: CollecTRI
Content: signed transcription factor to target gene interactions collected from curated and text-mined resources

Activated targets (5):
- CYP2C9 (cytochrome P450 family 2 subfamily C member 9): TRRUST (sign from the factor's usual mode); PMID 21292004
- CYP3A4 (cytochrome P450 family 3 subfamily A member 4): TRRUST (sign from the factor's usual mode); PMID 21292004
- FOS (Fos proto-oncogene, AP-1 transcription factor subunit): TRRUST; PMID 19329434
- GREB1 (growth regulating estrogen receptor binding 1): SIGNOR; PMID 31744881
- HSF1 (heat shock transcription factor 1): TRRUST; PMID 14960326
